Text mining of the figure suggests these Homo sapiens genes: FGF4, SLC17A1, SLC25A33

Caption: NAD+ in S. cerevisiae is synthesized from NA via the salvage pathway and from tryptophan through the de novo pathway. NA and tryptophan imported from the growth medium serve as precursors of NAD+. A gray box indicates the activity of sirtuins (Sir2p and Hst1p-4p), NAD+-dependent protein deacetylases, which hydrolyze NAD+ into nicotinamide and ADP-ribose, in a reaction coupled with protein/histone deacetylation. The enzymes involved in the salvage pathway for NAD+synthesis are primarily localized in the nucleus (, ), whereas the enzymes in the de novo pathway are distributed in the nucleus and cytoplasm (). The de novo pathway converts tryptophan to nicotinic acid mononucleotide in a series of reactions catalyzed by Bna1p–6p. Nicotinic acid mononucleotide is the point of convergence for the de novo and salvage pathways for NAD+ biosynthesis. Abbreviations used are as follows: NAD+, nicotinamide adenine dinucleotide; NA, nicotinic acid; NAM, nicotinamide; NaMN, nicotinic acid mononucleotide; NaAD, deamido-NAD.
Paper: Activation of Protein Kinase C-Mitogen-activated Protein Kinase Signaling in Response to Inositol Starvation Triggers Sir2p-dependent Telomeric Silencing in Yeast. Sojin Lee, et al. J Biol Chem. 2013 Sep 27;288(39):27861-27871. PMC3784701, FIGURE 1
Pathway figure: Activation of Protein Kinase C-Mitogen-activated Protein Kinase Signaling in Response to Inositol Starvation Triggers Sir2p-dependent Telomeric Silencing in Yeast
